alpha-ketoisocaproic acid
Homo sapiens, Comparative Toxicogenomics Database, MeSH C013082

Interactions in context:
- DEK protein results in decreased chemical synthesis of and results in decreased secretion of alpha-ketoisocaproic acid (PMID 28558019)

Effects on cell and tissue processes:
- [[Adenosine Triphosphate co-treated with lipopolysaccharide, Escherichia coli O111 B4] affects carboxylic acid metabolic process] which results in increased abundance of alpha-ketoisocaproic acid, in THP-1 Cells (PMID 37001609)
- [[Adenosine Triphosphate co-treated with lipopolysaccharide, Escherichia coli O111 B4 co-treated with hydroxysafflor yellow A] affects carboxylic acid metabolic process] which results in increased abundance of alpha-ketoisocaproic acid, in THP-1 Cells (PMID 37001609)
- [Ribavirin affects carboxylic acid metabolic process] which results in decreased abundance of alpha-ketoisocaproic acid, in Lung, Cell Line, Tumor (PMID 36529159)
- [sodium arsenite affects carboxylic acid metabolic process] which results in increased abundance of alpha-ketoisocaproic acid, in Hep G2 Cells (PMID 38734222)
- [Uranium affects carboxylic acid metabolic process] which results in decreased secretion of alpha-ketoisocaproic acid, in Kidney Tubules, Proximal, Epithelial Cells, Cell Line (PMID 35525329)
